One subsystem of Torres2019 - Contextualized P. pastoris GSMM under glucose growth and various oxygenation levels (BioModels MODEL1910040001), a genome-scale metabolic model of Komagataella pastoris: 9 reactions and 8 genes.

1. cysteine synthase, EC 2.5.1.47, 2.5.1.65
   O-Acetyl-L-serine + Hydrogen sulfide => H+ + Acetate + L-Cysteine  (mitochondria)
   Genes: COBRAProtein373

2. L-serine hydro-lyase (adding hydrogen sulfide, L-cysteine-forming), EC 4.2.1.22
   L-Serine + Hydrogen sulfide => H2O + L-Cysteine  (cytosol)
   Genes: COBRAProtein505

3. cysteine oxidase, EC 1.13.11.20
   Oxygen + L-Cysteine => H+ + 3-Sulfino-L-alanine  (cytosol)
   Genes: COBRAProtein372

4. 3-sulfino-alanine transaminase (irreversible), EC 2.6.1.1
   2-Oxoglutarate + 3-Sulfino-L-alanine => L-Glutamate + 3-Sulfinylpyruvate  (cytosol)
   Genes: COBRAProtein42 or COBRAProtein46

5. 3-sulfinopyruvate hydrolase (spotaneous reaction), EC 3.13.1
   H2O + 3-Sulfinylpyruvate => H+ + Pyruvate + Sulfite  (cytosol)

6. 5-(methylthio)-2,3-dioxopentyl-phosphate phosphohydrolase (isomerizing), EC 3.1.3.77
   H2O + 2,3-diketo-5-methylthio-1-phosphopentane => H+ + Phosphate + 1,2-Dihydroxy-5-(methylthio)pent-1-en-3-one  (cytosol)
   Genes: COBRAProtein550

7. 1,2-dihydroxy-5-(methylthio)pent-1-en-3-one:oxygen oxidoreductase, EC 1.13.11.54
   Oxygen + 1,2-Dihydroxy-5-(methylthio)pent-1-en-3-one => H+ + Formate + 2-keto-4-methylthiobutyrate  (cytosol)
   Genes: COBRAProtein549

8. 3-sulfolactate:NAD+ oxidoreductase, EC 1.1.1.272
   H+ + NADH + 3-Sulfopyruvate <=> NAD+ + 3-Sulfolactate  (cytosol)
   Genes: COBRAProtein557

9. serine O-acetyltransferase, EC 2.3.1.30
   L-Serine + Acetyl-CoA => CoA + O-Acetyl-L-serine  (cytosol)

Subsystem: Cysteine metabolism